Properties of proteins exported to erythrocyte

Organism: Plasmodium falciparum 3D7
Source: Malaria Parasite Metabolic Pathways (MPMP)

Roles in the map and the genes that fill them:
- PF3D7_0202000
- PF3D7_0831800: histidine-rich protein II
- PF3D7_1372200: histidine-rich protein III
- PF3D7_1035200: S-antigen
- PF3D7_0500800
- PF3D7_0201900: erythrocyte membrane protein 3
- PF3D7_0202200: EMP1-trafficking protein
- PF3D7_1478600: EMP1-trafficking protein
- PF3D7_0730900: EMP1-trafficking protein
- PF3D7_1002100
- PF3D7_1302000: EMP1-trafficking protein
- PF3D7_0801900
- PF3D7_1301400
- PF3D7_0324800: rifin
- PF3D7_0221400: PIR protein stevor
- PF3D7_0102600
- PF3D7_1039100
- PF3D7_0220100: DnaJ protein, putative
- PF3D7_1253000: gametocyte exported protein 1 gametocyte erythrocyte cytosolic protein
- PF3D7_1133400: apical membrane antigen 1
- PF3D7_0102000
- PF3D7_0201600
- PF3D7_0424600: plasmodium exported protein (phistb)
- PF3D7_1401600: Plasmodium exported protein (PHISTb), unknown function; MEC domain-containing protein
- PF3D7_0102200: ring-infected erythrocyte surface antigen
- PF3D7_0731100: gametocyte exported protein 11 EMP1-trafficking protein
- PF3D7_0101300
- PF3D7_1200600: erythrocyte membrane protein 1, PfEMP1
- PF3D7_0501300
- PF3D7_0207000: merozoite surface protein 4
- PF3D7_0206900: merozoite surface protein 5
- PF3D7_0935900: ring-exported protein 1
- PF3D7_0936000
- PF3D7_1149000
- PF3D7_0302500
- PF3D7_0302200: cytoadherence linked asexual protein 3.2
- PF3D7_0831700: PfHsp70-x
- PF3D7_0402200
- PF3D7_0702400: small exported membrane protein 1

Category: Physiology > Protein Export
